Organism: Caenorhabditis elegans

Steps in order:

Step 1: Binding
Equation: beta-catenin + GSK-3 + APC + Axin → Axin:APC:beta-catenin:GSK-3 {form 1}
Takes place in: cytosol
Where:
  beta-catenin: family of Homo sapiens CTNNB1; Caenorhabditis elegans wrm-1; Drosophila melanogaster arm; Xenopus laevis ctnnb1.L
  GSK-3: any of GSK3B
  APC: family of Homo sapiens APC; Caenorhabditis elegans apr-1; Drosophila melanogaster Apc; Xenopus laevis apc.L
  Axin: family of Homo sapiens AXIN1, AXIN2; Drosophila melanogaster Axn; Xenopus laevis axin1.L
  Axin:APC:beta-catenin:GSK-3 {form 1} = complex of beta-catenin, Axin, APC, GSK-3
References, PMID: 10073940, 9554852, 15473860, 9556553, 9601641
Followed by: step 2

Step 2: Phosphorylation reaction
Equation: beta-catenin → beta-catenin_p {phosphorylated}
Takes place in: cytosol
Enzyme or catalyst: GSK-3
Where:
  beta-catenin_p: family of Homo sapiens CTNNB1; Caenorhabditis elegans wrm-1; Drosophila melanogaster arm; Xenopus laevis ctnnb1.L
References, PMID: 8666229, 15473860
Followed by: step 3

Step 3: Ubiquitination reaction
Equation: beta-catenin_p {phosphorylated} → beta-catenin_p_Ub {ubiquitinated, phosphorylated}
Takes place in: cytosol
Enzyme or catalyst: SCF ubiquitin ligase complex {form 2}
Where:
  beta-catenin_p_Ub: family of Homo sapiens CTNNB1; Caenorhabditis elegans wrm-1; Drosophila melanogaster arm; Xenopus laevis ctnnb1.L
  SCF ubiquitin ligase complex {form 2} = complex of beta-TrCP, Skp1, Cul1, Rbx1
  beta-TrCP: family of Homo sapiens BTRC; Drosophila melanogaster slmb
  Skp1: family of Homo sapiens SKP1; Drosophila melanogaster SkpA
  Cul1: family of Homo sapiens CUL1; Drosophila melanogaster Cul1
  Rbx1: family of Drosophila melanogaster Roc1a
References, PMID: 10228155, 15473860, 10072378
Followed by: step 4

Step 4: Proteasome degradation
Equation: beta-catenin_p_Ub {ubiquitinated, phosphorylated} → (degraded)
Takes place in: cytosol
Enzyme or catalyst: 26S proteasome
References, PMID: 15473860

Genes (2): apr-1, wrm-1
Drosophila melanogaster genes: Apc, Axn, Cul1, Roc1a, SkpA, arm, slmb
Homo sapiens genes: APC, AXIN1, AXIN2, BTRC, CTNNB1, CUL1, GSK3B, SKP1
Xenopus laevis genes: apc.L, axin1.L, ctnnb1.L

These steps make up the pathway: Beta catenin degradation signaling (Canonical) ( C. elegans endoderm induction Wnt signaling pathway Diagram )
INOH (Pathway Commons 12) P221; GO: SCF-dependent proteasomal ubiquitin-dependent protein catabolic process (GO:0031146)

References, PMID: 15473860